Clomipramine
organism not stated, Comparative Toxicogenomics Database, MeSH D002997

Interactions in context:
- CYP2C19 protein affects the metabolism of Clomipramine (PMID 10353456)
- CYP2D6 protein affects the metabolism of Clomipramine (PMID 10353456)
- CYP3A4 protein results in decreased methylation of Clomipramine (PMID 10353456)
